Reaction: CO2 + phenylacetaldoxime + NADP(+) + H2O = O2 + NADPH + L-phenylalanine
Not balanced or not checked.
Compounds:
- CO2 (MNXM13; chebi:16526), CO2, charge 0, SMILES O=C=O
- phenylacetaldoxime (MNXM589138; seedM:cpd29944)
- NADP(+) (MNXM5; chebi:58349), C21H25N7O17P3, charge -3, SMILES NC(=O)C1=CC=C[N+]([C@@H]2O[C@H](COP(=O)([O-])OP(=O)([O-])OC[C@H]3O[C@@H](N4C=NC5=C4N=CN=C5N)[C@H](OP(=O)([O-])[O-])[C@@H]3O)[C@@H](O)[C@H]2O)=C1
- H2O (WATER; mnx:WATER), H2O, charge 0, SMILES [H]O[H]
- O2 (MNXM735438; chebi:15379), O2, charge 0, SMILES O=O
- NADPH (MNXM738702; chebi:57783), C21H26N7O17P3, charge -4, SMILES NC(=O)C1=CN([C@@H]2O[C@H](COP(=O)([O-])OP(=O)([O-])OC[C@H]3O[C@@H](N4C=NC5=C4N=CN=C5N)[C@H](OP(=O)([O-])[O-])[C@@H]3O)[C@@H](O)[C@H]2O)C=CC1
- L-phenylalanine (MNXM741664; chebi:58095), C9H11NO2, charge 0, SMILES [NH3+][C@@H](CC1=CC=CC=C1)C(=O)[O-]

The same reaction in each source database:
- ModelSEED: NADPH + O2 + L-Phenylalanine = H2O + NADP + CO2 + H+ + phenylacetaldoxime

Names: L-phenylalanine,NADPH:oxygen oxidoreductase (N-hydroxylating, decarboxylating); rxn1164_r
EC numbers: 1.14.13.-
Source identifiers: ModelSEED rxn33722
MetaNetX MNXR180362
